Transcription factor: Ash1l (ASH1 like histone lysine methyltransferase)
Species: Mus musculus
Database: TRRUST v2
Content: regulatory links found by sentence-based text mining and checked by hand

Targets, direction not stated (2):
- Timp1 (tissue inhibitor of metalloproteinase 1): PMID 22488473
- Tgfb1 (transforming growth factor, beta 1): PMID 22488473
